A drug

## Properties
  Formula: C27H40N2O2
  Exact mass: 424.3090
  Mol weight: 424.62

## Efficacy
  Anti-ulcerative

The drug described above: Pifarnine (USAN/INN)
KEGG drug D05477

## Cross-references
  CAS: 56208-01-6
  PubChem: 47207146
  ChEBI: 135687
  LigandBox: D05477
  NIKKAJI: J11.134A
